VMA10 (SGD:S000002100)
Organism: Saccharomyces cerevisiae S288C
Type: Gene Ontology causal activity model

Annotated activities:
- VMA10 acts in vacuolar acidification [author statement supported by traceable reference: PMID 10224039]
- VMA10 has proton-transporting ATPase activity, rotational mechanism [author statement supported by traceable reference: PMID 10224039]
Other statements:
- VMA10 (located in fungal-type vacuole membrane) [high throughput direct assay: PMID 22842922]
- VMA10 (part of vacuolar proton-transporting V-type ATPase, V1 domain) [direct assay: PMID 16774922]